XDH (Homo sapiens): relations recorded in KEGG
Pathway Commons derived these pairs by rule from the database's reactions. Any PMIDs belong to those reactions, and may not test the pair.

XDH catalyses a step that follows the step catalysed by AOC1 [PMID 8920635, 9653080, 10389141, 15035803, 17379813, 18621017]; CAT; DDO; SUOX.
XDH catalyses a step that precedes the step catalysed by GPX6 [PMID 6094556].